Pathway: glycerol degradation via glycerol kinase pathway
Organism: Escherichia coli O81 (strain ED1a)

Class: Polyol metabolism

Sub-pathway: sn-glycerol 3-phosphate from glycerol
Step 1 of 1: Glycerol kinase, gene glpK (ECED1_4628), UniProt B7N2R7, EC 2.7.1.30
  glycerol + ATP = sn-glycerol 3-phosphate + ADP + H(+) [RHEA:21644]
  Regulation: Activity of this regulatory enzyme is affected by several metabolites. Allosterically and non-competitively inhibited by fructose 1,6-bisphosphate (FBP) and unphosphorylated phosphocarrier protein EIIA-Glc (III-Glc), an integral component of the bacterial phosphotransferase (PTS) system.
  Evidence for the pathway: by sequence model

Sub-pathway: glycerone phosphate from sn-glycerol 3-phosphate (anaerobic route)
Step 1 of 1: Anaerobic glycerol-3-phosphate dehydrogenase subunit B, gene glpB (ECED1_2707), UniProt B7MXS2, EC 1.1.5.3
  a quinone + sn-glycerol 3-phosphate = dihydroxyacetone phosphate + a quinol [RHEA:18977]
  Cofactors: FMN
  Function: Conversion of glycerol 3-phosphate to dihydroxyacetone. Uses fumarate or nitrate as electron acceptor.
  Evidence for the pathway: by sequence model
